PPP2R2B: innate immunity interactions
Curated in InnateDB. Organism: Homo sapiens.

STAT5A interacts with PPP2R2B (physical association; PPP2R2B dna). chromatin immunoprecipitation array, CD4-positive, alpha-beta T cell, peripheral blood, PMID 24497979